# NOTCH Signaling
Organism: Homo sapiens
SIGNOR pathway: SIGNOR-NOTCHView

Notch signaling is a highly conserved system of intracellular comunication, which is highly conserved in evolution, It plays a key role in embryonic development, stem cell differentiation, apoptosis and cell migration.

Causal relations, from stimulus to outcome:
1. NOTCH1 (Neurogenic locus notch homolog protein 1) is a component of RBPJ/NOTCH (complex).
  Evidence (PMID 7566092; Homo sapiens): Here we show that activated forms of mNotch associate with the human analogue of Su(H), KBF2/RBP-Jk and act as transcriptional activators through the KBF2-binding sites of the HES-1 promoter.
2. YY1 (Transcriptional repressor protein YY1) down-regulates the activity of NOTCH1 by binding.
  Evidence (PMID 12913000; Homo sapiens, K-562 cell): Taken together, these results indicate that transcription factor YY1 may modulate Notch signaling via association with the high molecular weight Notch complex [..] both YY1 and N1IC were present in a large complex of the nucleus to suppress the luciferase reporter activity transactivated by Notch signaling.
3. ADAM17 (Disintegrin and metalloproteinase domain-containing protein 17) up-regulates the activity of NOTCH1 by cleavage.
  Evidence (PMID 10882063; Homo sapiens): ... here we show that an additional processing event occurs in the extracellular part of the receptor, preceding cleavage by the gamma-secretase-like activity. Purification of the activity accounting for this cleavage in vitro shows that it is due to tace (tnfalpha-converting enzyme), a member of the adam (a disintegrin and metalloprotease domain) family of metalloproteases.
4. DLK1 (Protein delta homolog 1) down-regulates the activity of NOTCH1 by binding.
  Evidence (PMID 21419176; Mus musculus, MEF cell): Moreover, the interaction of DLK1 with NOTCH1 caused an inhibition of basal NOTCH signaling in preadipocytes and mesenchymal multipotent cells. In this work, we demonstrate, for the first time, that DLK2 interacts with itself, with DLK1, and with the same NOTCH1 receptor region as DLK1 does. We demonstrate also that the interaction of DLK2 with NOTCH1 similarly results in an inhibition of NOTCH signaling in preadipocytes and Mouse Embryo fibloblasts.
5. MIB1 (E3 ubiquitin-protein ligase MIB1) destabilizes MIB1 by polyubiquitination.
  Evidence (PMID 12351649; in vitro): The RING finger motifs of DIP-1 have E3 ligase activity that can auto-ubiquitinate DIP-1 in vitro. In vivo, DIP-1 is detected as a polyubiquitinated protein, suggesting that the intracellular levels of DIP-1 are regulated by the ubiquitin-proteasome system.
6. MIB1 up-regulates the activity of JAG1 by ubiquitination.
  Evidence (PMID 18043734; Homo sapiens, skin): Mib1 is essential for the generation of functional notch ligands and regulates the classical notch ligands dll1, dll4, jag1, and jag2 in vertebrates mib1 is an essential e3 ubiquitin ligase for jag1 in the developing cerebellum.
  Evidence (PMID 12530964; Homo sapiens, neuron): Mib1 is essential for the generation of functional notch ligands and regulates the classical notch ligands dll1, dll4, jag1, and jag2 in vertebrates mib1 is an essential e3 ubiquitin ligase for jag1 in the developing cerebellum.
7. MIB1 up-regulates the activity of DLL1 by ubiquitination.
  Evidence (PMID 16140393; Homo sapiens): Mib physically interacts with Delta and promotes its ubiquitination and internalization [66], which have been shown to up-regulate Notch activity.
8. MIB1 up-regulates the activity of DLL3 by ubiquitination.
  Evidence (PMID 16140393; Homo sapiens): Mib physically interacts with Delta and promotes its ubiquitination and internalization [66], which have been shown to up-regulate Notch activity.
9. MIB1 up-regulates the activity of DLL4 by ubiquitination.
  Evidence (PMID 16140393; Homo sapiens): Mib physically interacts with Delta and promotes its ubiquitination and internalization [66], which have been shown to up-regulate Notch activity.
10. JAG2 (Protein jagged-2) up-regulates JAG1 (indirect).
  Evidence (PMID 9315665; Mus musculus, C2C12 cell, myoblast): Immunohistochemistry revealed coexpression of jagged2 and notch1 within thymus and other fetal murine tissues, consistent with interaction of the two proteins in vivo. Coculture of fibroblasts expressing human jagged2 with murine c2c12 myoblasts inhibited myogenic differentiation, accompanied by increased notch1 and the appearance of a novel 115-kda notch1 fragment. Exposure of c2c12 cells to jagged2 led to increased amounts of notch mrna as well as mrnas for a second notch receptor, notch3, and a second notch ligand, jagged1. Constitutively active forms of notchl in c2c12 cells also induced increased levels of the same set of mrnas, suggesting positive feedback control of these genes initiated by binding of jagged2 to notch1.
11. JAG2 up-regulates NOTCH1 by binding.
  Evidence (PMID 9315665; Mus musculus, C2C12 cell, myoblast): Immunohistochemistry revealed coexpression of jagged2 and notch1 within thymus and other fetal murine tissues, consistent with interaction of the two proteins in vivo. Coculture of fibroblasts expressing human jagged2 with murine c2c12 myoblasts inhibited myogenic differentiation, accompanied by increased notch1 and the appearance of a novel 115-kda notch1 fragment. Exposure of c2c12 cells to jagged2 led to increased amounts of notch mrna as well as mrnas for a second notch receptor, notch3, and a second notch ligand, jagged1. Constitutively active forms of notchl in c2c12 cells also induced increased levels of the same set of mrnas, suggesting positive feedback control of these genes initiated by binding of jagged2 to notch1.
12. gamma-secretase (complex: PSEN1, NCSTN, APH1A, PSENEN) up-regulates the activity of NOTCH1 by cleavage.
  Evidence (PMID 25610395; Homo sapiens): The membrane-bound Notch segment that results from this cleavage, known as Notch Intracellular Truncation domain (NEXT), is a γ-secretase substrate. γ-Secretase performs the subsequent cleavage at S3, releasing Notch intracellular domain (NICD) from the membrane and allowing for signal transduction through binding with the CBL-1, Su(H), Lag-1 family of DNA binding proteins.
13. DLL1 (Delta-like protein 1) up-regulates the activity of NOTCH1 by binding.
  Evidence (PMID 16140393; Homo sapiens, B-lymphocyte): Notch signaling is a highly conserved pathway involved in cell fate choice during development with Delta and Jagged constituting the two evolutionary conserved families of Notch ligands. These ligands are transmembrane proteins with conserved biochemical structure that share their receptors and signal through a common mechanism. Upon ligand binding Notch receptors are proteoliticaly cleaved, the intracellular domain of Notch (NICD) is released and translocated to the nucleus, where it activates target genes. In mammals, four receptors and five ligands have been described. Delta-1, Delta-3 and Delta-4 are homologues to Drosophila Delta and Jagged-1 and Jagged-2 to Drosophila Serrate.
14. NOTCH1 increases the expression of NOTCH1 by transcriptional regulation (indirect).
  Evidence (PMID 16990763; Homo sapiens, T-lymphocyte): Other notch target genes identi?ed In the thymoma cell line were dtx1 (gene for deltex1), i?-202, i?-204, i?-D3, adam19 (meltrinb).24 a number of other genes have been reported as being notch targets, including notch1 itself,28 nrarp in xenopus embryos,29 bcl2 in thymoma cells,30 ccnd1 (gene for cyclin d1) in a kidney cell line,31 dkn1a (gene for cyclindependent kinase inhibitor 1a (p21, cip1)) in keratinocytes32 and tcf3 (gene for e2a).
15. NOTCH1 increases the expression of NFKB1 by transcriptional regulation (indirect).
  Evidence (PMID 11591772; Homo sapiens, B-lymphocyte): Nf-kappab activity is regulated by notch-1 via transcriptional control of nf-kappab.
16. NOTCH1 increases the expression of HEY1 by transcriptional regulation.
  Evidence (PMID 11486044; Mus musculus): These data establish that HERP2 is a novel primary target gene of Notch that, together with HES, may effect diverse biological activities of Notch
17. NOTCH1 up-regulates the activity of HIF1A by relocalization.
  Evidence (PMID 16256737; Homo sapiens, neuron): The notch intracellular domain interacts with hif-1alpha and hif-1alpha is recruited to notch-responsive promoters upon notch activation under hypoxic conditions.
18. NOTCH1 increases the expression of HES1 by transcriptional regulation (indirect).
  Evidence (PMID 19165418; Homo sapiens): Several lines of evidence have suggested that these genes are indeed direct notch target genes: a) the promoters of hes1, hes5 and hes7 as well as hey1, hey2 and heyl subfamily of hes, related with yrpw motif) can be activated by a constitutive active form of notch1.
19. NOTCH1 up-regulates Differentiation (phenotype) (indirect).
  Evidence (PMID 18342499; Homo sapiens): Genetic ablation or activation of the pathway reveals that Notch signalling promotes differentiation of the hair follicle, sebaceous gland and interfollicular epidermal lineages
20. JAG1 (Protein jagged-1) up-regulates the activity of NOTCH1 by binding.
  Evidence (PMID 18660822; Drosophila melanogaster; Binding Ca-dependent): We identify functional fragments of human notch-1 (n-1) and jagged-1 (j-1) which interact in a calcium-dependent manner.
21. DLL4 (Delta-like protein 4) up-regulates the activity of NOTCH1 by binding.
  Evidence (PMID 10837024; Homo sapiens, hematopoietic cell): Expression analysis of known notch ligands suggests that dll4 is the only ligand that exhibits spatial and temporal expression consistent with the activation of notch1 and notch4 during vascular development. The identification of dll4 reveals a candidate ligand for notch receptors involved in blood vessel biology
  Evidence (PMID 11739188; Homo sapiens, hematopoietic cell): Expression analysis of known notch ligands suggests that dll4 is the only ligand that exhibits spatial and temporal expression consistent with the activation of notch1 and notch4 during vascular development. The identification of dll4 reveals a candidate ligand for notch receptors involved in blood vessel biology
  Evidence (PMID 16140393; Homo sapiens, B-lymphocyte): Notch signaling is a highly conserved pathway involved in cell fate choice during development with Delta and Jagged constituting the two evolutionary conserved families of Notch ligands. These ligands are transmembrane proteins with conserved biochemical structure that share their receptors and signal through a common mechanism. Upon ligand binding Notch receptors are proteoliticaly cleaved, the intracellular domain of Notch (NICD) is released and translocated to the nucleus, where it activates target genes. In mammals, four receptors and five ligands have been described. Delta-1, Delta-3 and Delta-4 are homologues to Drosophila Delta and Jagged-1 and Jagged-2 to Drosophila Serrate.
22. DLL3 (Delta-like protein 3) up-regulates the activity of NOTCH1 by binding.
  Evidence (PMID 16140393; Homo sapiens, B-lymphocyte): Notch signaling is a highly conserved pathway involved in cell fate choice during development with Delta and Jagged constituting the two evolutionary conserved families of Notch ligands. These ligands are transmembrane proteins with conserved biochemical structure that share their receptors and signal through a common mechanism. Upon ligand binding Notch receptors are proteoliticaly cleaved, the intracellular domain of Notch (NICD) is released and translocated to the nucleus, where it activates target genes. In mammals, four receptors and five ligands have been described. Delta-1, Delta-3 and Delta-4 are homologues to Drosophila Delta and Jagged-1 and Jagged-2 to Drosophila Serrate.
23. HES1 (Transcription factor HES-1) down-regulates the activity of RBPJ/NOTCH (complex) by binding.
  Evidence (PMID 16682003; Mus musculus, heart): Here we show that hrt2 and hes1 interact with rbp-jkappa to negatively regulate notch-dependent activation of hrt and hes expression.
24. HES1 represses the expression of DTX1 by transcriptional regulation (indirect).
  Evidence (PMID 20208568; Homo sapiens, osteosarcoma cell): The notch target gene hes1 causes transcriptional inhibition of deltex1 by directly binding to the promoter of deltex1.
25. HES1 represses the expression of MYOD1 by transcriptional regulation (indirect).
  Evidence (PMID 10066785; Mus musculus, C2C12 cell, muscle): Notch signaling up-regulated hes1 mrna expression within 1 h and subsequently reduced expression of myod mrna.
26. HES1 down-regulates the activity of MYOD1 by transcriptional regulation.
  Evidence (PMID 10066785; Mus musculus, C2C12 cell): Notch signaling up-regulated HES1 mRNA expression within 1 h and subsequently reduced expression of MyoD mRNA
27. HIF1A (Hypoxia-inducible factor 1-alpha) up-regulates the quantity of VEGFA by transcriptional regulation.
  Evidence (PMID 8387214; Homo sapiens): Transcription of the human erythropoietin (EPO) gene is activated in Hep3B cells exposed to hypoxia. Hypoxia-inducible factor 1 (HIF-1) is a nuclear factor whose DNA binding activity is induced by hypoxia in Hep3B cells, and HIF-1 binds at a site in the EPO gene enhancer that is required for hypoxic activation of transcription.
28. HIF1A increases the expression of KDM5A by transcriptional regulation.
  Evidence (PMID 32938217; Homo sapiens): To this end, we confirm that KDM3A, KDM4B, KDM4C, KDM5B, KDM5C, and KDM62 are direct targets of HIF-1a while extent the list of known targets to KDM2A, KDM2B, KDM4D, KDM5A, and KDM6A. The results demonstrated that majority of the KDMs were similarly induced (KDM2A, KDM2B, KDM3A, KDM4B, KDM4C, KDM4D, KDM5A, KDM5B, KDM5C, KDM6B, and KDM7A) or repressed (KDM NO66 and KDM1A) by both HIF-1a and HIF-2a.
29. RBPJ/NOTCH (complex: NOTCH1, RBPJ, NOTCH) increases the expression of HES1 by transcriptional regulation.
  Evidence (PMID 7566092; Homo sapiens): Here we show that activated forms of mNotch associate with the human analogue of Su(H), KBF2/RBP-J kappa (refs 8,9) and act as transcriptional activators through the KBF2-binding sites of the HES-1 promoter.
30. RBPJ/NOTCH (complex) increases the expression of HIF1A by transcriptional regulation.
  Evidence (PMID 19808903; Homo sapiens, HeLa cell): We report a Notch signal-induced pathway that leads to transcriptional activation of HIF1-alpha gene.
31. RBPJ/NOTCH (complex) increases the expression of HEY1 by transcriptional regulation.
  Evidence (PMID 21193018; Homo sapiens, breast cancer cell): Activated NICD-RBP-Jk complex displaces co-repressors and recruits coactivator (co-A) mediating the transcription of target genes such as Hes-1 (hairy enhancer of split), cyclin D, Hey-1 (hairy/enhancer-of-split related with YRPW motif) and others [1213].
32. RBPJ/NOTCH (complex) represses the expression of MYOD1 by transcriptional regulation.
  Evidence (PMID 10066785; Homo sapiens, C2C12 cell): Delta-induced Notch signaling mediated by RBP-J inhibits MyoD expression and myogenesis
33. RBPJ/NOTCH (complex) up-regulates Quiescence (phenotype) (indirect).
  Evidence (PMID 22045613; Mus musculus, satellite cell): Notch signaling is active in quiescent SCs. SC-specific deletion of recombining binding protein-J (RBP-J), a nuclear factor required for Notch signaling, resulted in the depletion of the SC pool and muscles that lacked any ability to regenerate in response to injury.
34. RBPJ/NOTCH (complex) increases the expression of NRARP by transcriptional regulation.
  Evidence (PMID 11783997; Homo sapiens, myoblast, T-lymphocyte): These observations demonstrate that the nrarp gene is an evolutionarily conserved transcriptional target of the notch signaling pathway.
35. MYOD1 (Myoblast determination protein 1) up-regulates Differentiation (phenotype) (indirect).
  Evidence (PMID 16275751; Homo sapiens, skeletal muscle): Together, these results support the notion that Myf5 functions toward myoblast proliferation, whereas MyoD prepares myoblasts for efficient differentiation.
36. MYOD1 increases the expression of VEGFA by transcriptional regulation.
  Evidence (PMID 18094043; Mus musculus, skeletal muscle): We further demonstrate that the myogenic transcription factor, MyoD, and its heterodimeric binding proteins E12 and E47, up-regulate the expression of endogenous VEGF through direct interaction with the VEGF promoter.
37. VEGFA (Vascular endothelial growth factor A, long form) increases the expression of DLL4 by transcriptional regulation (indirect).
  Evidence (PMID 22426001; Homo sapiens): Activation triggered by vegf-a (also known as vegf) has been shown to induce expression of thenotchligand dll4 in angiogenic vessels.
38. VEGFA up-regulates Angiogenesis (phenotype) (indirect).
  Evidence (PMID 17326328): More than a dozen different proteins have been identified as angiogenic activators, including vascular endothelial growth factor (VEGF), basic fibroblast growth factor (bFGF), angiogenin, transforming growth factor (TGF)-α, TGF-β, tumor necrosis factor (TNF)-α, platelet-derived endothelial growth factor, granulocyte colony-stimulating factor, placental growth factor, interleukin-8, hepatocyte growth factor, and epidermal growth factor
  Evidence (PMID 16301830; Homo sapiens): VEGF as a key mediator of angiogenesis in cancer.
39. KDM5A (Lysine-specific demethylase 5A) down-regulates RBPJ/NOTCH (complex) by binding.
  Evidence (PMID 20231316; Drosophila melanogaster, T-lymphocyte): In this study, we show that the histone demethylase kdm5a associated with rbp-j protein and is essential for notch/rbp-j target gene silencing in vitro.
40. NRARP (Notch-regulated ankyrin repeat-containing protein) down-regulates RBPJ/NOTCH (complex) by binding.
  Evidence (PMID 11485984; Xenopus laevis): Overexpression of nrarp in embryos blocks notch signaling and inhibits the activation of notch target genes by icd. We show that nrarp forms a ternary complex with the icd of xnotch1 and the csl protein xsu(h) and that in embryos nrarp promotes the loss of icd.
41. DTX1 (E3 ubiquitin-protein ligase DTX1) up-regulates the activity of NOTCH1 by ubiquitination.
  Evidence (PMID 11226752; Mus musculus, C2C12 cell): Murine homologs of deltex define a novel gene family involved in vertebrate Notch signaling and neurogenesis
  Evidence (PMID 22162134; Drosophila melanogaster): The expression of dx, which physically interacts with notch, favors a mono-ubiquitinated state of the receptor, which leads to a ligand-independent intracellular activation of notch
  Evidence (PMID 11153911; Homo sapiens): The human Deltex (DTX1) gene encodes a cytoplasmic protein that functions as a positive regulator of the Notch signaling pathway.

Genes: ADAM17, APH1A, DLK1, DLL1, DLL3, DLL4, DTX1, HES1, HEY1, HIF1A, JAG1, JAG2, KDM5A, MIB1, MYOD1, NCSTN, NFKB1, NOTCH1, NOTCH2, NOTCH3, NOTCH4, NRARP, PSEN1, PSENEN, RBPJ, VEGFA, YY1